Relations of Homo sapiens ESR2 in Comparative Toxicogenomics Database, through Pathway Commons (part 1 of 2)
Gene-to-gene relations here were derived automatically, often by joining two papers through a shared chemical. They need not mean that one gene acts on the other.

ESR2 catalyses a step that precedes the step catalysed by CGA [PMID 19766106, 23071612]; CGB3 [PMID 19541795, 19766106]; CGB5 [PMID 19541795, 19766106]; CGB8 [PMID 19541795, 19766106]; IL1B [PMID 20463317]; LHB [PMID 19766106, 23071612].
ESR2 changes the state of ARRB2 [PMID 19766106, 25191754]; ATP5PF [PMID 15949477, 20463317]; BCL2 [PMID 17136320, 20463317]; BID [PMID 19464277, 20463317, 23660334]; CARM1 [PMID 19766106, 20360387]; CASP3 [PMID 19464277, 20463317, 21732360, 23660334, 26884717]; CHEK1 [PMID 20623183]; CST5 [PMID 20404318]; DISC1 [PMID 16293762, 19766106]; ESR1 [PMID 19766106, 20360387]; GLP1R [PMID 19766106, 25191754]; GRK2 [PMID 19766106, 25191754]; HAVCR2 [PMID 20404318]; HRH2 [PMID 19766106]; IL2 [PMID 20463317, 22429591]; INHBA [PMID 19766106, 20074812]; KRT19 [PMID 20160136]; MAPK1 [PMID 20372779]; MAPK3 [PMID 20372779]; MMP2 [PMID 11929863, 17561096, 20463317]; NCOA1 [PMID 17962382]; NCOA2 [PMID 17962382, 20160136, 20404318]; NKD1 [PMID 17962382]; NOS3 [PMID 10376603, 11029403, 11044445, 11369763, 11981029, 12431978 and 2 more]; PARP1 [PMID 20463317, 21732360, 22965848, 24100277].
ESR2 changes the state of PDE4B [PMID 16293762, 19766106]; PRL [PMID 19766106, 20074812]; PRNP [PMID 19697239, 20463317]; PTK2 [PMID 12826277, 16124896, 17888894, 19464277, 19766106, 20463317 and 4 more]; RAP1B [PMID 19766106, 21693435]; TFF1 [PMID 19766106, 20360387]; TMEM121B [PMID 17962382]; TP53 [PMID 17136320, 20463317, 22886373].
ESR2 controls consumption of ethanol [PMID 20463317].
ESR2 controls expression of ABAT [PMID 20884965]; ABCA3 [PMID 20404318]; ABCC1 [PMID 19059307]; ACKR3 [PMID 19059307]; ACLY [PMID 20884965]; ACOX1 [PMID 20884965]; ACSL1 [PMID 19059307]; ACVR1C [PMID 20404318]; ACY1 [PMID 20884965]; ADAM19 [PMID 19059307]; ADAMTSL5; ADM [PMID 20404318]; ADORA2B [PMID 19059307]; ADRA2A [PMID 18310284]; ADSL [PMID 20884965]; AFF1 [PMID 20404318]; AGAP4 [PMID 20404318]; AGO2 [PMID 19059307]; AKAP1 [PMID 19059307, 20404318]; AMIGO2 [PMID 19059307]; ANKRD1 [PMID 19059307]; ANKRD36B [PMID 20884965]; ANLN [PMID 18310284]; ANO1; ANP32E [PMID 18310284].
ESR2 controls expression of ANXA1 [PMID 20884965]; ANXA3 [PMID 20884965]; ANXA8L1 [PMID 20404318]; APOBEC1 [PMID 20404318]; APRT [PMID 20884965]; AREG [PMID 19059307]; ARHGAP18 [PMID 20404318]; ARHGAP36 [PMID 20404318]; ARHGEF39; ARL4C [PMID 19059307]; ARMC10 [PMID 20884965]; ARMCX3 [PMID 20884965]; ASAP2 [PMID 20404318]; ASB13 [PMID 19059307, 20404318]; ASCL1 [PMID 20404318]; ASPM [PMID 18310284]; ATF3 [PMID 19059307]; ATP6V1C2 [PMID 20404318]; ATP8B3; AURKA [PMID 18310284]; B3GNT6 [PMID 20404318]; BAG5 [PMID 20884965]; BCL2 [PMID 19264808]; BCL7A [PMID 20404318]; BGLAP [PMID 19347870].
ESR2 controls expression of BIK [PMID 17638070]; BIN3 [PMID 18310284]; BIRC3 [PMID 19059307, 20404318]; BMF [PMID 20404318]; BMP4 [PMID 20404318]; BPIFB1 [PMID 20404318]; BRCA1 [PMID 20623183]; BRI3BP [PMID 20404318]; BTBD8 [PMID 20884965]; C2CD2 [PMID 19059307]; CA12 [PMID 19059307]; CABLES2 [PMID 20404318]; CACNA1I; CACNA2D2 [PMID 20404318]; CACNB4 [PMID 20404318]; CALCR [PMID 20404318]; CALM1 [PMID 19059307]; CANX [PMID 20884965]; CASKIN2 [PMID 19059307]; CASP2 [PMID 20623183]; CASP3 [PMID 20623183]; CASP7 [PMID 19059307, 20404318]; CASQ2 [PMID 20404318]; CBX5 [PMID 20884965]; CCL2 [PMID 19059307].
ESR2 controls expression of CCL20 [PMID 19059307]; CCL3 [PMID 20404318]; CCL3L3 [PMID 20404318]; CCN5 [PMID 14699072]; CCNA2 [PMID 18310284, 19434490]; CCND1 [PMID 19059307]; CD22 [PMID 20404318]; CD34; CD83 [PMID 20404318]; CD9 [PMID 20884965]; CDC25C [PMID 20623183]; CDCA3 [PMID 18310284]; CDH2 [PMID 19059307]; CDH26 [PMID 20404318]; CDK5R1 [PMID 19059307]; CDKN1A [PMID 19434490, 21161820]; CDKN2C [PMID 18310284]; CDKN3 [PMID 18310284]; CDO1 [PMID 19059307]; CEBPB [PMID 19059307]; CENPF [PMID 18310284]; CERS6 [PMID 19059307]; CGN [PMID 20404318]; CHMP3 [PMID 20884965]; CHPT1 [PMID 20404318].
ESR2 controls expression of CHST8; CLASP2 [PMID 20404318]; CLCC1 [PMID 18310284]; CLCF1 [PMID 20404318]; CLCN4 [PMID 19059307]; CLCNKA [PMID 20404318]; CLDN1 [PMID 20884965]; CLEC4M; CMKLR1 [PMID 20404318]; CNN2 [PMID 20884965]; CNPY2 [PMID 20884965]; COL15A1; COL18A1; COMTD1 [PMID 20884965]; COTL1 [PMID 20884965]; COX7A2L [PMID 20884965]; CPN2 [PMID 20404318]; CRIP1 [PMID 20884965]; CRISPLD2 [PMID 19059307]; CRKL [PMID 20404318]; CSDC2 [PMID 19059307]; CSRP1 [PMID 20884965]; CST1; CST5; CTNNAL1 [PMID 18310284].
ESR2 controls expression of CUEDC1 [PMID 19059307]; CXCL12 [PMID 18310284, 19059307]; CXCL8 [PMID 19059307, 20404318]; CYB5A [PMID 20884965]; CYP19A1 [PMID 19059307]; CYP1A2 [PMID 20404318]; CYP24A1 [PMID 19059307]; CYP26B1 [PMID 19059307]; CYP46A1 [PMID 20404318]; CYP4F11 [PMID 20404318]; DACT1 [PMID 19059307]; DCBLD2 [PMID 19059307]; DDRGK1 [PMID 20884965]; DEPDC1 [PMID 18310284]; DEPDC1B [PMID 18310284]; DHRS2 [PMID 18310284]; DHRS9 [PMID 20404318]; DMBT1 [PMID 20404318]; DMD [PMID 20884965]; DNAJA4 [PMID 20404318]; DNPEP [PMID 20884965]; DOCK9 [PMID 19059307]; DPEP3 [PMID 20404318]; DUSP2 [PMID 19059307]; DUSP5 [PMID 19059307].
ESR2 controls expression of EDN3 [PMID 14699072]; EDNRA [PMID 19059307]; EFHD1 [PMID 20884965]; EGFR [PMID 19347870]; EGR1 [PMID 19059307]; EGR2 [PMID 20404318]; EIF4G1 [PMID 20884965]; ELF3 [PMID 19059307]; ELOVL1 [PMID 20884965]; ENC1 [PMID 19059307]; ENDOD1 [PMID 19059307]; EPHX2 [PMID 20884965]; ESR1 [PMID 19434490]; EVI2A [PMID 19059307]; EXOSC9 [PMID 18310284]; F13A1 [PMID 14699072]; FABP5 [PMID 18310284]; FADD [PMID 19059307]; FAM222A [PMID 20404318]; FARP1 [PMID 16849584]; FASLG [PMID 25655200]; FCMR [PMID 18310284]; FGD5 [PMID 20404318]; FGD6 [PMID 19059307]; FGF2 [PMID 20404318].
ESR2 controls expression of FGF3 [PMID 20404318]; FGFBP2 [PMID 20404318]; FGFR2 [PMID 14699072, 19059307, 20884965]; FGFR3 [PMID 20404318]; FGR [PMID 20404318]; FHL1 [PMID 18310284]; FHL2 [PMID 19059307, 20884965]; FIGNL2; FKBP4 [PMID 20404318]; FLNA [PMID 20884965]; FLNB [PMID 14699072, 19059307]; FOSL2 [PMID 19059307]; FOXK1 [PMID 20404318]; FOXO1 [PMID 19059307]; FST [PMID 19059307]; FUT4 [PMID 20404318]; FUT9 [PMID 19059307]; GABBR2; GABRR1 [PMID 14699072]; GAD1 [PMID 19059307]; GAL [PMID 18310284]; GALNT12; GCH1 [PMID 20404318]; GCOM1 [PMID 20404318]; GHRHR [PMID 20404318].
ESR2 controls expression of GIPC1 [PMID 20884965]; GJB3 [PMID 20404318]; GOT2 [PMID 20884965]; GPRC5C [PMID 19059307]; GPRIN2 [PMID 20404318]; GPS1 [PMID 20884965]; GPSM2 [PMID 18310284]; GRB10 [PMID 19059307]; GREB1 [PMID 18310284, 20404318]; GRTP1 [PMID 20404318]; GTSE1 [PMID 18310284]; GYG1 [PMID 19059307]; H1-0 [PMID 20884965]; H1-2 [PMID 20884965]; H1-4 [PMID 20884965]; H1-5 [PMID 20884965]; H2AC11 [PMID 20884965]; H2AC4 [PMID 20884965]; H2AZ1 [PMID 20884965]; H2BC15 [PMID 20884965]; H4C1 [PMID 20884965]; HAR1A [PMID 20404318]; HAVCR2; HBEGF [PMID 19059307]; HDAC4 [PMID 20404318].
ESR2 controls expression of HEG1 [PMID 19059307]; HK1 [PMID 19059307]; HMGB2 [PMID 18310284]; HMMR [PMID 18310284]; HMOX1 [PMID 19059307]; HNRNPA2B1 [PMID 20884965]; HNRNPC [PMID 20884965]; HNRNPUL2 [PMID 20884965]; HOMER2 [PMID 20404318]; HOTAIR [PMID 24533973]; HOXD10; HPCAL1 [PMID 19059307]; HSD11B2 [PMID 20404318]; HSD17B8 [PMID 20884965]; HSPA9 [PMID 20884965]; HSPB8 [PMID 19059307]; HTR3A [PMID 19059307]; ID2 [PMID 20404318]; ID4 [PMID 19059307]; IER3 [PMID 14699072, 16849584]; IFNGR2 [PMID 19059307]; IGFBP4 [PMID 18310284]; IGSF11 [PMID 20404318]; IGSF9 [PMID 20404318]; IL17RB [PMID 18310284, 20404318].
ESR2 controls expression of IL20 [PMID 18310284]; IL24 [PMID 14699072, 20404318]; IL6; INHBA [PMID 19059307]; INHBE; INPP5A [PMID 19059307, 20404318]; IRS1 [PMID 18310284]; ISG15 [PMID 20884965]; ISYNA1 [PMID 20884965]; ITGAV [PMID 20884965]; ITPR1 [PMID 19426747]; IVL [PMID 14699072, 19059307]; JAG1 [PMID 19059307]; KAZN [PMID 19059307, 20404318]; KCNF1 [PMID 20404318]; KCNK5 [PMID 18310284]; KCNK6 [PMID 20404318]; KCTD12 [PMID 19059307]; KIAA0753 [PMID 20884965]; KIF14 [PMID 18310284]; KIF15 [PMID 18310284]; KIF18A [PMID 18310284]; KIF20A [PMID 18310284]; KIF21A; KIF3C [PMID 19059307].
ESR2 controls expression of KLF6 [PMID 20404318]; KLK3 [PMID 17131305]; KLRC2 [PMID 14699072]; KLRC3 [PMID 14699072, 19059307]; KLRK1 [PMID 19059307]; KRT13; KRT15; KRT17 [PMID 19059307]; KRT18 [PMID 20884965]; KRT19 [PMID 14699072, 20160136, 20884965]; KRT34 [PMID 19059307]; KRT72; KRT74 [PMID 20404318]; KRT8 [PMID 20884965]; KRT86; LAMP2 [PMID 20884965]; LBH [PMID 19059307]; LDHB [PMID 20884965]; LDLRAD4 [PMID 19059307]; LILRB5 [PMID 20404318]; LMCD1 [PMID 19059307]; LMNA [PMID 20884965]; LMNB2 [PMID 19059307, 20884965]; LOX [PMID 20404318, 36142876]; LPAR1 [PMID 20404318].
ESR2 controls expression of LPL [PMID 20404318]; LRIG1 [PMID 19059307]; LRP5L [PMID 20404318]; LRRC20 [PMID 19059307]; LRRC74A [PMID 20404318]; LTF [PMID 21783566]; LYRM7 [PMID 20884965]; LYSMD4 [PMID 19059307]; MAD1L1 [PMID 20404318]; MAFF [PMID 14699072, 19059307]; MAG [PMID 20404318]; MAGEA8 [PMID 19059307]; MANEAL [PMID 20404318]; MAP2K3 [PMID 19059307]; MAP3K5 [PMID 19059307]; MAP3K8 [PMID 19059307]; MAP4 [PMID 20884965]; MAPKAPK2 [PMID 19059307]; MATR3 [PMID 20884965]; MBNL2 [PMID 19059307]; MBOAT1 [PMID 20404318]; MCF2L2 [PMID 20404318]; MDFIC [PMID 19059307]; MED12L [PMID 20404318]; MEF2A [PMID 19059307].
ESR2 controls expression of METRNL [PMID 20404318]; MGAT3 [PMID 20404318]; MGP [PMID 20884965]; MKI67 [PMID 18310284]; MLPH [PMID 20404318]; MMP12 [PMID 14699072, 19059307]; MN1 [PMID 19059307]; MPPED2 [PMID 19059307]; MRAP2 [PMID 20404318]; MRM3 [PMID 20884965]; MSMB [PMID 14699072]; MT2A; MUC1 [PMID 20404318, 20884965]; MX1 [PMID 20884965]; MXD1; MYB [PMID 18310284, 20404318]; MYC [PMID 18310284, 20404318, 25242450, 26970359]; MYL10 [PMID 20404318]; MYLK3 [PMID 20404318]; MYOG [PMID 20404318]; MYOT [PMID 20404318]; MYT1L [PMID 19059307, 20404318]; NAB1 [PMID 19059307]; NAV2 [PMID 19059307]; NCAPG [PMID 18310284].
ESR2 controls expression of NCF2 [PMID 14699072, 19059307]; NCOA1 [PMID 19059307, 20404318]; NCOA4 [PMID 19059307]; NDRG4 [PMID 19059307]; NEFH [PMID 20404318]; NEK2 [PMID 18310284]; NFATC1 [PMID 19059307]; NFIL3 [PMID 19059307]; NFKB2 [PMID 20884965]; NFKBIA [PMID 19059307]; NFKBIE [PMID 19059307]; NHERF1 [PMID 20404318, 20884965]; NHERF2 [PMID 20404318]; NINJ1 [PMID 19059307]; NKX3-1 [PMID 17131305]; NNMT [PMID 14699072]; NOG; NOS2 [PMID 11583108]; NOS3 [PMID 11583108, 14742696]; NPM1 [PMID 20884965]; NPR2 [PMID 19059307, 20404318]; NPY1R [PMID 18310284]; NR1D1 [PMID 19059307]; NR2F6 [PMID 19059307]; NR3C1 [PMID 19059307].
ESR2 controls expression of NR4A3 [PMID 19059307]; NRIP1 [PMID 20404318]; NTN4 [PMID 20404318]; NUAK1 [PMID 19059307]; NUMA1 [PMID 20884965]; NUSAP1 [PMID 18310284]; OCLN [PMID 19059307]; ONECUT2 [PMID 20404318]; OPRL1 [PMID 20404318]; OSBPL3 [PMID 19059307]; OSBPL5 [PMID 20404318]; OTOF [PMID 20404318]; OTUB2 [PMID 19059307]; PADI4; PAPPA [PMID 20404318]; PAPSS2 [PMID 20404318]; PCDH7 [PMID 19059307]; PCTP [PMID 19059307]; PDCD4 [PMID 19264808]; PDE4B [PMID 20404318]; PDE4C [PMID 20404318]; PDE5A; PDGFB [PMID 36142876]; PDK4; PDLIM3 [PMID 18310284, 19059307].
ESR2 controls expression of PDP1 [PMID 19059307]; PDZK1 [PMID 18310284, 20404318]; PGAP4 [PMID 20404318]; PHC2 [PMID 19059307]; PHF11 [PMID 19059307]; PIF1 [PMID 18310284]; PIP [PMID 20884965]; PITPNC1 [PMID 19059307]; PITX1 [PMID 20404318]; PKD2L1 [PMID 20404318]; PKIB [PMID 18310284]; PKP2 [PMID 20404318]; PLA2G4D [PMID 20404318]; PLAU [PMID 20404318]; PLEKHF1 [PMID 20404318]; PLK1 [PMID 18310284]; PLK2 [PMID 20404318]; PLOD2 [PMID 20404318]; POM121L8P [PMID 20404318]; PPL [PMID 20884965]; PRAF2 [PMID 20884965]; PREX1 [PMID 20884965]; PRKCZ [PMID 19059307]; PRMT1 [PMID 20884965]; PRSS8 [PMID 20884965].
ESR2 controls expression of PTEN [PMID 21732360]; PTGER3 [PMID 19059307, 20404318]; PTGES [PMID 19059307]; PTGR2 [PMID 20884965]; PTGS2 [PMID 19059307, 19347870]; PTH1R [PMID 20404318]; PTP4A3 [PMID 19059307]; PTPRH [PMID 14699072]; PTPRO [PMID 19095770]; PTX3 [PMID 19059307]; PYGB [PMID 20884965]; RAB18 [PMID 20884965]; RAB30 [PMID 16849584]; RAB36 [PMID 20404318]; RACGAP1 [PMID 18310284]; RAET1L [PMID 20404318]; RASGRP1 [PMID 18310284, 19059307]; RCAN1 [PMID 20404318]; RCAN2 [PMID 19059307]; RCOR3 [PMID 19059307]; REEP5 [PMID 20884965]; RERG [PMID 18310284]; RET [PMID 19059307]; RETREG1 [PMID 19059307]; RFK [PMID 19059307].
ESR2 controls expression of RFTN1 [PMID 19059307]; RGL1 [PMID 19059307, 20404318]; RGS10; RGS19 [PMID 20404318]; RGS4 [PMID 19059307]; RHOF [PMID 19059307]; RLN2 [PMID 14699072]; RNF14 [PMID 20404318]; RNF144B [PMID 20404318]; RNPEP [PMID 20884965]; RPL38 [PMID 20884965]; RPS6KA2 [PMID 19059307, 20404318]; RRAD [PMID 19059307]; RUNX3 [PMID 20404318]; S100A16 [PMID 20884965]; S100A8 [PMID 20884965]; S100A9 [PMID 20884965]; S1PR1 [PMID 20404318]; S1PR3 [PMID 20404318]; SALL1 [PMID 19059307]; SATB2 [PMID 20404318]; SCNN1A [PMID 19059307]; SDC4 [PMID 20404318]; SDHB [PMID 20884965]; SEMA3F [PMID 19059307].
ESR2 controls expression of SEPHS1 [PMID 20884965]; SERPINB6 [PMID 19059307]; SERPINE1 [PMID 19059307]; SERTAD4; SH2D3C [PMID 20404318]; SHOC1; SLC16A3 [PMID 20404318]; SLC18A3 [PMID 19059307]; SLC25A19 [PMID 20404318]; SLC25A42 [PMID 20404318]; SLC26A2 [PMID 18310284]; SLC45A3; SLC47A2; SLC6A3 [PMID 20404318]; SLC6A6; SLCO2A1 [PMID 20404318]; SLCO4C1 [PMID 19059307]; SLITRK4 [PMID 20404318]; SLK [PMID 20884965]; SMOX [PMID 14699072]; SMTNL2 [PMID 20404318]; SNX24 [PMID 20404318]; SOCS1 [PMID 16849584, 20404318]; SOD2 [PMID 19059307]; SOX2 [PMID 20404318].
ESR2 controls expression of SPC25 [PMID 18310284]; SPIRE2 [PMID 20404318]; SPOCD1; SREBF1 [PMID 19059307]; SRPRA [PMID 20884965]; SSH1 [PMID 19059307]; ST3GAL1 [PMID 19059307, 20404318]; ST8SIA6 [PMID 18310284]; STAT1 [PMID 20884965]; STAT4 [PMID 20404318]; STC2 [PMID 18310284]; STK24 [PMID 19059307]; STOX2; SYBU [PMID 19059307]; SYNDIG1 [PMID 20404318]; SYNE3 [PMID 20404318]; SYNJ2 [PMID 19059307]; SYNPO [PMID 19059307]; SYTL5 [PMID 20404318]; TACC1 [PMID 19059307]; TACC2 [PMID 19059307]; TANK [PMID 14699072, 20404318]; TAS1R1 [PMID 20404318]; TBKBP1 [PMID 20404318]; TBXA2R [PMID 19059307].
ESR2 controls expression of TCF21 [PMID 20404318]; TCIM [PMID 19059307]; TESK2 [PMID 20404318]; TFF1 [PMID 18310284]; TFRC [PMID 20884965]; TGFA [PMID 19059307]; TGFB2 [PMID 19059307, 20404318]; TGFBI [PMID 19059307]; TH; TIMP3 [PMID 20404318]; TIPARP [PMID 20404318]; TLN2 [PMID 20404318]; TMEM121B [PMID 20160136, 20404318]; TMEM132C [PMID 20404318]; TMEM158 [PMID 19059307]; TMOD1 [PMID 19059307]; TMPRSS3 [PMID 18310284]; TMT1A [PMID 14699072, 20884965]; TNC [PMID 19059307]; TNFRSF11B [PMID 19059307]; TNFRSF21 [PMID 19059307, 20404318]; TNFSF14; TNIK [PMID 19059307]; TNKS1BP1 [PMID 20884965]; TNS3 [PMID 19059307].
ESR2 controls expression of TOB1 [PMID 19059307]; TOP2A [PMID 18310284]; TOP2B [PMID 20884965]; TP53I3 [PMID 20404318, 20884965]; TPPP [PMID 20404318]; TRAF3IP2 [PMID 19059307]; TRAF4 [PMID 18310284]; TRAF5 [PMID 19059307]; TRIB1 [PMID 19059307, 20404318]; TRIM36 [PMID 19059307]; TRIM47; TRMT112 [PMID 20884965]; TTC9C [PMID 20884965]; TUBA3C [PMID 20404318]; TUBA3D [PMID 20404318]; TUBA3E [PMID 20404318]; UBASH3A [PMID 20404318]; UBE2L6 [PMID 20884965]; UBTF [PMID 20884965]; UGDH [PMID 20884965]; UNKL [PMID 20404318]; UPF1 [PMID 19059307, 20404318]; VASN; VCAM1 [PMID 16332659]; VCL [PMID 20884965].
ESR2 controls expression of VDR [PMID 15664452]; VPS8 [PMID 20404318]; VXN [PMID 20404318]; WNT5A [PMID 19059307]; ZBTB5 [PMID 20404318]; ZCCHC24 [PMID 19059307]; ZFP36; ZFP36L1 [PMID 20404318]; ZMIZ1 [PMID 19059307]; ZNF114 [PMID 20404318]; ZNF395 [PMID 19059307]; ZSWIM5 [PMID 20404318].
ESR2 controls production of 3',5'-cyclic AMP [PMID 19766106]; reactive oxygen species [PMID 20463317].
ESR2 has its expression controlled by AHR [PMID 15207704]; AR [PMID 18007998]; INS [PMID 33836827]; SOD2; TET2 [PMID 33022573]; WDR5 [PMID 33022573].
ESR2 has its state changed by ABCB1 [PMID 9751507, 11502892, 12224631, 14706564, 15112361, 15182386 and 4 more]; ABCG2 [PMID 19232821, 25752796]; ADCYAP1 [PMID 19913605, 19926922]; ADCYAP1R1 [PMID 19913605, 19926922]; ADIPOQ [PMID 8650195, 9492041, 10619402, 10964929, 11014220, 11258963 and 60 more]; AKR1B1 [PMID 25752796, 37257577]; AKR1C2 [PMID 11158055, 17003281, 17170221]; AKR1C3 [PMID 8650195, 9492041, 10619402, 10964929, 11014220, 11258963 and 62 more]; AKR1C4 [PMID 11158055, 17003281, 19913605, 21570127]; ALPP [PMID 1495895, 11518614, 19913605, 27633901, 31836225, 33049310]; AR [PMID 19913605, 22107839, 31836225]; BMP15 [PMID 8650195, 9492041, 10619402, 10964929, 11014220, 11258963 and 60 more]; BMP2 [PMID 8650195, 9492041, 10619402, 10964929, 11014220, 11258963 and 61 more]; CGA [PMID 8650195, 9492041, 10619402, 10964929, 11014220, 11258963 and 64 more]; CGB3 [PMID 2544411, 7589908, 7655650, 8263139, 8650195, 9492041 and 84 more]; CGB5 [PMID 2544411, 7589908, 7655650, 8263139, 8650195, 9492041 and 84 more]; CGB8 [PMID 2544411, 7589908, 7655650, 8263139, 8650195, 9492041 and 84 more]; COMT [PMID 8650195, 9492041, 10619402, 10964929, 11014220, 11258963 and 60 more]; CRH [PMID 17170093, 19913605]; CX3CL1 [PMID 18292196, 19913605]; CXCL12 [PMID 19584281]; CYP11A1 [PMID 11502818, 15819722, 19913605]; CYP11B2 [PMID 12783697, 19913605, 31836225]; CYP17A1 [PMID 11518614, 14522586, 15555913, 15562394, 15640159, 15666818 and 10 more]; CYP19A1 [PMID 8650195, 9435150, 9492041, 10619402, 10964929, 11014220 and 71 more].